Oxyntomodulin-GLP1R stimulated insulin secretion (Human)
GO-CAM causal activity model. Organism: Homo sapiens.
Downstream cAMP units (added 2026-10-13, revised 2026-10-14): GLP1R -> GNAS (Gs) -> adenylate cyclase -> cAMP -> PRKACA and RAPGEF4/Epac2. Adenylate cyclase enabled by generic protein (PR:000000001): the ADCY isoform acting downstream of GLP1R in human beta cells is not established (ADCY5 couples glucose but not GLP-1 to insulin secretion in human islets, PMID:24740569; mouse Adcy8 KO, PMID:25403481, did not test GLP-1). Adenylate cyclase positively regulates PKA and Epac2 via cAMP (has output / has small molecule activator). Downstream steps not tested with OXM; several edges are ISS from mouse MGI orthologs.
Insulin: native OXM infusion increased glucose-dependent insulin secretion rate in obese humans with and without T2DM (PMID:29545266, abstract only) -> IDA on the OXM pathway; GLP1R pathway part of GSIS and GLP1R in beta-cell plasma membrane are IC. GLP1R-dependence of OXM-stimulated insulin secretion shown in mouse Glp1r-/- islets and INS-1 cells (PMID:18669601, abstract only), not used as evidence in this human model.
Not modelled: beta-arrestin 1/2 and GRK2 recruitment and arrestin contribution to pERK1/2 (PMID:17395766, 27315480, 38360293); OXM reduction of beta-cell apoptosis (PMID:18669601); OXM action on GCGR. Upstream OXM production by L cells: see gomodel:6ab067da00005905.
OXM enabler = GCG peptide chain UniProtKB:P01275-PRO_0000011255 (aa 53-89). OXM->GLP1R IDA from cAMP and BRET assays in GLP-1R-expressing cells (PMID:27315480 full text; PMID:17395766). GLP1R part of AC-activating GPCR pathway: OXM cAMP blocked by adenylyl cyclase inhibitors (PMID:27315480, Fig S1).
Gene products: ABCC8, CACNA1A, CACNA1D, CACNA1H, GCG, GLP1R, GNAS, KCNJ11, PRKACA, RAP1A, RAPGEF4

Activities in causal order:
1. guanyl-nucleotide exchange factor activity, enabled by RAPGEF4 [sequence similarity: GO_REF:0000024]
   input: RAP1A [PMID 9856955]
   occurs in: plasma membrane (part of type B pancreatic cell) [GO_REF:0000024]
   part of: adenylate cyclase-activating G protein-coupled receptor signaling pathway (part of positive regulation of insulin secretion involved in cellular response to glucose stimulus) [GO_REF:0000024]
   small-molecule activator (+): 3',5'-cyclic AMP(1-)
   directly negatively regulates (-) step 4 (inward rectifier potassium channel complex inward rectifier potassium channel activity) [direct assay: PMID 16613879, PMID 18202100]
   directly positively regulates (+) step 2 (RAP1A GTPase activity) [sequence similarity: GO_REF:0000024]
2. GTPase activity, enabled by RAP1A [sequence similarity: GO_REF:0000024]
   occurs in: plasma membrane (part of type B pancreatic cell) [PMID 23633676]
   part of: Rap protein signal transduction (part of positive regulation of insulin secretion involved in cellular response to glucose stimulus) [PMID 15995848, PMID 21840392]
3. cAMP-dependent protein kinase activity, enabled by PRKACA [direct assay: PMID 32630525]
   input: KCNJ11 [PMID 10469651]; ABCC8 [PMID 10469651, PMID 12198249]
   occurs in: cytoplasm (part of type B pancreatic cell) [GO_REF:0000024]
   part of: adenylate cyclase-activating G protein-coupled receptor signaling pathway (part of positive regulation of insulin secretion involved in cellular response to glucose stimulus) [GO_REF:0000024]
   small-molecule activator (+): 3',5'-cyclic AMP(1-)
   directly negatively regulates (-) step 4 (inward rectifier potassium channel complex inward rectifier potassium channel activity) [mutant phenotype: PMID 12198249]
4. inward rectifier potassium channel activity, enabled by inward rectifier potassium channel complex (made of ABCC8, KCNJ11) [direct assay: PMID 34815345, PMID 41022322]
   occurs in: plasma membrane (part of type B pancreatic cell) [PMID 41022322]
   part of: negative regulation of membrane depolarization (part of regulation of insulin secretion involved in cellular response to glucose stimulus) [PMID 12198249]
   indirectly negatively regulates (-) step 6 (CACNA1H low voltage-gated calcium channel activity) [curator inference: PMID 15988591, PMID 18390794]; step 5 (CACNA1D high voltage-gated calcium channel activity) [curator inference: PMID 15988591, PMID 18390794, PMID 28116849]
5. high voltage-gated calcium channel activity, enabled by CACNA1D [mutant phenotype: PMID 18390794]
   occurs in: plasma membrane (part of type B pancreatic cell) [GO_REF:0000024]
   part of: membrane depolarization during action potential (part of positive regulation of insulin secretion involved in cellular response to glucose stimulus) [PMID 18390794]
   indirectly positively regulates (+) step 7 (CACNA1A high voltage-gated calcium channel activity) [curator inference: PMID 18390794]
6. low voltage-gated calcium channel activity, enabled by CACNA1H [mutant phenotype: PMID 18390794]
   occurs in: plasma membrane (part of type B pancreatic cell) [PMID 27149520]
   part of: positive regulation of membrane depolarization (part of positive regulation of insulin secretion involved in cellular response to glucose stimulus) [PMID 18390794]
   indirectly positively regulates (+) step 7 (CACNA1A high voltage-gated calcium channel activity) [curator inference: PMID 18390794]
7. high voltage-gated calcium channel activity, enabled by CACNA1A [direct assay: PMID 26716990]
   occurs in: plasma membrane (part of type B pancreatic cell) [PMID 26716990]
   part of: positive regulation of calcium ion-dependent exocytosis (part of positive regulation of insulin secretion involved in cellular response to glucose stimulus) [PMID 18390794]
8. hormone activity, enabled by GCG [direct assay: PMID 17395766, PMID 27315480, PMID 29545266]
   input: GLP1R [PMID 17395766, PMID 27315480]
   occurs in: extracellular region [PMID 29545266]
   part of: adenylate cyclase-activating G protein-coupled receptor signaling pathway (part of positive regulation of insulin secretion involved in cellular response to glucose stimulus) [PMID 17395766, PMID 27315480]
   directly positively regulates (+) step 9 (GLP1R glucagon-like peptide 1 receptor activity) [direct assay: PMID 17395766, PMID 27315480]
9. glucagon-like peptide 1 receptor activity, enabled by GLP1R [direct assay: PMID 17395766, PMID 27315480]
   input: GNAS [PMID 22930710, PMID 29466332]
   occurs in: plasma membrane (part of type B pancreatic cell) [PMID 27315480]
   part of: adenylate cyclase-activating G protein-coupled receptor signaling pathway (part of positive regulation of insulin secretion involved in cellular response to glucose stimulus) [PMID 17395766, PMID 22930710, PMID 27315480]
   directly positively regulates (+) step 10 (GNAS G protein activity) [direct assay: PMID 22930710, PMID 29466332]
10. G protein activity, enabled by GNAS [direct assay: PMID 10200251]
   input: protein [PMID 29466332]
   occurs in: cytoplasmic side of plasma membrane [PMID 12135370]
   part of: adenylate cyclase-activating G protein-coupled receptor signaling pathway (part of positive regulation of insulin secretion involved in cellular response to glucose stimulus) [PMID 22930710, PMID 29466332]
   directly positively regulates (+) step 11 (protein adenylate cyclase activity) [curator inference: PMID 29466332]
11. adenylate cyclase activity, enabled by protein [curator inference: PMID 22930710, PMID 29466332]
   occurs in: plasma membrane [PMID 29466332]
   output: 3',5'-cyclic AMP(1-) [GO_REF:0000036]
   part of: adenylate cyclase-activating G protein-coupled receptor signaling pathway (part of positive regulation of insulin secretion involved in cellular response to glucose stimulus) [PMID 29466332]